RAX (Homo sapiens): relations recorded in Comparative Toxicogenomics Database
Pathway Commons computed the links between genes from records about chemicals. Many just mean that two genes share a chemical or a treatment in the cited papers.

RAX has its expression controlled by NOG [PMID 27188386].
RAX is affected by aflatoxin B1 [PMID 27153756]; all-trans-retinoic acid [PMID 21934132, 23724009]; arsenite(3-) [PMID 23974009]; belinostat [PMID 26272509, 27188386]; benzo[a]pyrene [PMID 27901495]; bisphenol A [PMID 31601247]; diazinon [PMID 22964155]; dorsomorphin [PMID 27188386]; entinostat [PMID 26272509, 27188386]; methylmercury chloride [PMID 28001369]; panobinostat [PMID 26272509, 27188386]; paracetamol [PMID 22230336]; phenylmercury acetate [PMID 26272509, 27188386]; propanal [PMID 26079696]; sodium arsenite [PMID 17879257]; trichostatin A [PMID 24935251, 26272509, 27188386]; valproic acid [PMID 23179753, 26272509, 27188386, 28001369, 29154799]; vorinostat [PMID 27188386].